# benzoylformate decarboxylase (mdlC, PA4901)

Organism: Pseudomonas aeruginosa PAO1
Location: Cytoplasmic
General function: carbon utilization, aromatic compound catabolic process, cellular catabolic process
Specific function: hydrolase activity, acting on acid anhydrides, in phosphorus-containing anhydrides, catalytic activity, thiamine pyrophosphate binding, magnesium ion binding

## Reactions
2-(4-hydroxyphenyl)-2-oxoacetate + H + => 4-hydroxybenzaldehyde + CO 2
2-(4-hydroxyphenyl)-2-oxoacetate + H+ => 4-hydroxybenzaldehyde + CO2

## Gene Ontology
Function: hydrolase activity, acting on acid anhydrides, in phosphorus-containing anhydrides; catalytic activity; thiamine pyrophosphate binding; magnesium ion binding
Process: carbon utilization; aromatic compound catabolic process; cellular catabolic process